A human gene variant entry

Variations
* mutations; OmimVar: 117143

Networks
* Regulation of kinetochore-microtubule interactions (nt06515)

Diseases
* Primary microcephaly (H00269)

The variant described above: CENPE mutation
KEGG variant 1062v1, Homo sapiens
Type: Loss of function
Gene: CENPE  centromere-associated protein E isoform 1 precursor

References
* Mirzaa GM et al. Mutations in CENPE define a novel kinetochore-centromeric mechanism for microcephalic primordial dwarfism. Hum Genet 133:1023-39 (2014) PMID:24748105
